Organism: Burkholderia mallei (strain NCTC 10247)

Member: Fructose-1,6-bisphosphatase class 1, gene fbp (BMA10247_0157), UniProt A3MHJ7, EC 3.1.3.11
  beta-D-fructose 1,6-bisphosphate + H2O = beta-D-fructose 6-phosphate + phosphate [RHEA:11064]
  Cofactors: Mg(2+)
  Location: Cytoplasm
  Evidence for the pathway: by sequence model
Member: Glucose-6-phosphate isomerase, gene pgi (BMA10247_1215), UniProt A3MKI3, EC 5.3.1.9
  alpha-D-glucose 6-phosphate = beta-D-fructose 6-phosphate [RHEA:11816]
  Location: Cytoplasm
  Evidence for the pathway: by sequence model

Pathway: gluconeogenesis (carbohydrate biosynthesis) in Burkholderia mallei (strain NCTC 10247).
